Text mining of the figure suggests these Homo sapiens genes: GSK3B, BCL2, BAD, CASP3

Caption: Panel-1: (1) Activation of ERK1/2-p90RSK pathway phosphorylates Bad at serine 112 and Bax at serine 184. (2) Activation of AKT-mTOR1-p70S6K pathways phosphorylates Bad at serine 136, and Bax at serine 184. In addition, AKT phosphorylates (2) GSK3β at serine 9 and inhibits its ability to (3) phosphorylate Bax at serine 163, which is necessary for conformation and translocation of Bax into mitochondria. These signaling interactions (4) sequestrate p-Bad and p-Bax proteins in the cytosol with 14-3-3 proteins, and (5) prevent translocation of p-Bad/p-Bax into the mitochondria, and their interactions with Bcl-2/Bcl-XL proteins. (6) Further, activation of multiple ERK1/2 and AKT signaling modules (6) increases expression of Bcl2 and Bcl-XL and cell cycle regulatory proteins. Together, the hyperactivated ERK1/2 and AKT pathways (7) regulate cell cycle and (8) promote growth and survival of endometriosis. Panel 2: (9) Inhibition of ERK1/2- p90RSK, AKT-mTOR1-p70S6K and AKT-GSK3β modules in turn dephosphorylates (9) Bad112/136 and Bax184 and (10) phosphorylates Bax163. These signaling interactions (11) dissociate Bad and Bax from 14-3-3 protein, (12) translocate them into the mitochondria and (13-15) activate intrinsic apoptotic pathways. In addition, suppression of multiple ERK1/2 and AKT signaling modules regulate (16) expression of Bcl2 and Bcl-XL proteins and (17) cell cycle regulatory proteins. Together, inhibition of ERK1/2 and AKT interactive pathways (18) decrease growth and apoptosis of endometriosis.
Paper: DUAL INHIBITION OF ERK1/2 AND AKT PATHWAYS IS REQUIRED TO SUPPRESS THE GROWTH AND SURVIVAL OF ENDOMETRIOTIC CELLS AND LESIONS. Joe A. Arosh, et al. Mol Cell Endocrinol. ;484:78-92. PMC6528834, Fig-10:
Pathway figure: DUAL INHIBITION OF ERK1/2 AND AKT PATHWAYS IS REQUIRED TO SUPPRESS THE GROWTH AND SURVIVAL OF ENDOMETRIOTIC CELLS AND LESIONS
